Compound: N-Hydroxyarylamine
KEGG compound C16685

Reactions:
- Acetyl-CoA + N-Hydroxyarylamine <=> CoA + N-Acetoxyarylamine (R08386, EC 2.3.1.118)

Comment:
- Generic compound in reaction hierarchy

Cross-references:
- PubChem: 51091008
- ChEBI: 28902
